Pathway figure: Neutrophil derived S100a8/S100a9 protein potentially contributing hypertensive cardiac fibrosis induced by Ang II
Paper: Targeting neutrophil: a new approach against hypertensive cardiac remodeling?. Takashi OBAMA, et al. Hypertension. 2014 Jun;63(6):1171-1172. PMC4107458, F1
Text mining of the figure suggests these Homo sapiens genes: MPO, S100A9, S100A8, TLR4

Caption: Schematic diagram of neutrophil derived S100a8/S100a9 protein potentially contributing hypertensive cardiac fibrosis induced by Ang II. Induction and secretion of S100a8/a9 from activated neutrophils plays a central role in triggering NFkB pathway and subsequent inflammatory responses in cardiac fibroblasts via RAGE. Blockade of S100a8/S100a9 function by anti-S100a9 antibody attenuates the inflammatory response and cardiac fibrosis. MPO indicates myeloperoxidase; RAGE, receptor for advanced glycation end products; TLR-4, Toll-like receptor 4; NFkB, nuclear factor-kB; and MMP-9, matrix metalloprotease-9.
